Pathway figure: Eosinophils and Mast Cells in Aspirin-Exacerbated Respiratory Disease
Paper: Eosinophils and Mast Cells in Aspirin-Exacerbated Respiratory Disease. John W. Steinke, et al. Immunol Allergy Clin North Am. ;36(4):719-734. PMC5116300, Figure 2
Possible Homo sapiens genes, matched automatically to the figure's text: PGD, LTA, LTB, IL4

Caption: Following conversion to arachidonic acid by phospholipase A2, further processing occurs via either the prostaglandin pathway mediated by COX-1/COX-2 or the leukotriene pathway mediated by 5-lipoxygenase. Red lettering shows genes inhibited by IL-4 and pink lettering show genes stimulated by IL-4 and IFN-γ.
